ModelSEED model template for Gram-positive bacteria, version 7. Each reaction is followed by the functional roles that bring it into a model.

NADH + O2 + H+ + 4-Chlorobiphenyl => NAD + cis-2,3-Dihydro-2,3-dihydroxy-4'-chlorobiphenyl (rxn03573; conditional)
NAD + cis-2,3-Dihydro-2,3-dihydroxy-4'-chlorobiphenyl <=> NADH + H+ + 2,3-Dihydroxy-4'-chlorobiphenyl (rxn03556; conditional)
O2 + 2,3-Dihydroxy-4'-chlorobiphenyl => H+ + 2-Hydroxy-6-oxo-6-(4'-chlorophenyl)-hexa-2,4-dienoate (rxn03559; conditional)
H2O + 2-Hydroxy-6-oxo-6-(4'-chlorophenyl)-hexa-2,4-dienoate <=> H+ + Oxopent-4-enoate + 4-Chlorobenzoate (rxn03660; conditional)
NADPH + O2 + H+ + 4-Chlorobiphenyl => NADP + cis-2,3-Dihydro-2,3-dihydroxy-4'-chlorobiphenyl (rxn03574; conditional)
NADH + O2 + H+ + Biphenyl => NAD + cis-2,3-Dihydro-2,3-dihydroxybiphenyl (rxn03575; conditional)
NAD + cis-2,3-Dihydro-2,3-dihydroxybiphenyl <=> NADH + H+ + 3-Phenylcatechol (rxn03554; conditional)
O2 + 3-Phenylcatechol => H+ + 2,6-Dioxo-6-phenylhexa-3-enoate (rxn02478; conditional)
H2O + 2,6-Dioxo-6-phenylhexa-3-enoate <=> H+ + Benzoate + Oxopent-4-enoate (rxn01898; conditional)
NADPH + O2 + H+ + Biphenyl => NADP + cis-2,3-Dihydro-2,3-dihydroxybiphenyl (rxn03576; conditional)
NADH + O2 + H+ + Carbazole => NAD + 2'-Aminobiphenyl-2,3-diol (rxn03714; conditional)
O2 + 2'-Aminobiphenyl-2,3-diol => H+ + 2-Hydroxy-6-oxo-(2'-aminophenyl)-hexa-2,4-dienoate (rxn03715; gapfilling)
H2O + 2-Hydroxy-6-oxo-(2'-aminophenyl)-hexa-2,4-dienoate <=> H+ + Anthranilate + Oxopent-4-enoate (rxn03666; conditional)
NADH + O2 + H+ + Dibenzofuran => NAD + 2,2',3-Trihydroxybiphenyl (rxn03734; conditional)
O2 + 2,2',3-Trihydroxybiphenyl => H+ + 2-Hydroxy-6-oxo-6-(2-hydroxyphenyl)-hexa-2,4-dienoate (rxn03711; gapfilling)
H2O + 2-Hydroxy-6-oxo-6-(2-hydroxyphenyl)-hexa-2,4-dienoate <=> H+ + Oxopent-4-enoate + SALC (rxn03661; conditional)
NADH + O2 + Dibenzo-p-dioxin => NAD + 2,2',3-Trihydroxydiphenylether (rxn03739; conditional)
O2 + 2,2',3-Trihydroxydiphenylether => 2-Hydroxy-6-oxo-6-(2-hydroxyphenoxy)-hexa-2,4-dienoate (rxn03713; gapfilling)
H2O + 2-Hydroxy-6-oxo-6-(2-hydroxyphenoxy)-hexa-2,4-dienoate <=> H+ + Catechol + 2-Hydroxymuconate (rxn03662; conditional)

The pathway above is Dioxin degradation.